DHX15: innate immunity interactions
Curated in InnateDB. Organism: Homo sapiens.

- EEB physically associates with DHX15 (physical association). anti bait coimmunoprecipitation, epithelial cell, prostate gland, PMID 24457600
- GRK5 physically associates with DHX15 (physical association). pull down, epithelial cell, breast adenocarcinoma cell line, PMID 22952844